Type: synthetic organic

Targets:
- mGlu2 receptor [GRM2] (allosteric modulator, negative; pIC50 5.8; human; PMID 21105727)
- mGlu2 receptor [GRM2] (allosteric modulator, negative; pKi 6.2; human; PMID 21105727)
- mGlu3 receptor [GRM3] (allosteric modulator, positive; pEC50 5.1; human; PMID 21105727)

Ligand: compound 3 [PMID: 21105727]